Nr1h3 (MGI:MGI:1352462)
GO-CAM causal activity model. Organism: Mus musculus.

Annotated activities:
- Nr1h3 has DNA-binding transcription factor activity [direct assay: PMID 14739254]
- Nr1h3 has RNA polymerase II cis-regulatory region sequence-specific DNA binding; input Akr1b7 [direct assay: PMID 14739254]
- Nr1h3 has RNA polymerase II cis-regulatory region sequence-specific DNA binding; input Abcg1 [direct assay: PMID 15319426]
- Nr1h3 acts causally upstream of or within regulation of DNA-templated transcription [direct assay: PMID 14739254]
- Nr1h3 acts causally upstream of or within lipid metabolic process [direct assay: PMID 14739254]
- Nr1h3 acts causally upstream of or within negative regulation of DNA-templated transcription [mutant phenotype: PMID 12815040]
- Nr1h3 has nuclear receptor activity [direct assay: PMID 14739254]
- Nr1h3 has protein binding; input Ncor1 [physical interaction: PMID 19052228]
Other statements:
- Nr1h3 (located in nucleus) [direct assay: PMID 14739254]